MNXR192963: reaction in the MetaNetX namespace

Reaction: ergothioneine (thione form) (MNXM1092957) + 1-(mycothiol-S-yl)-N-demethyllincomycin (MNXM1132247) = ergothioneyl-N-demethyllincomycin (MNXM1132246) + mycothiol (MNXM726899)
Mass and charge balanced.

The same reaction in each source database:
- MetaCyc RXN-21213: ergothioneyl-N-demethyllincomycin + mycothiol => ergothioneine + 1-(mycothiol-S-yl)-N-demethyllincomycin
